Pathway: glycolysis
Organism: Mesocricetus auratus (Golden hamster)

Class: Carbohydrate degradation

Sub-pathway: D-glyceraldehyde 3-phosphate from glycerone phosphate
Step 1 of 1: Triosephosphate isomerase, gene TPI1, UniProt P86216, EC 5.3.1.1, 4.2.3.3
  D-glyceraldehyde 3-phosphate <=> dihydroxyacetone phosphate [RHEA:18585]
  dihydroxyacetone phosphate = methylglyoxal + phosphate [RHEA:17937]
  Location: Cytoplasm
  Function: Triosephosphate isomerase is an extremely efficient metabolic enzyme that catalyzes the interconversion between dihydroxyacetone phosphate (DHAP) and D-glyceraldehyde-3-phosphate (G3P) in glycolysis and gluconeogenesis.
  Function: It is also responsible for the non-negligible production of methylglyoxal a reactive cytotoxic side-product that modifies and can alter proteins, DNA and lipids.
  Evidence for the pathway: by sequence model

Sub-pathway: pyruvate from D-glyceraldehyde 3-phosphate
Step 1 of 5: Glyceraldehyde-3-phosphate dehydrogenase, gene GAPDH, UniProt P51640, EC 1.2.1.12, 2.6.99.-
  D-glyceraldehyde 3-phosphate + phosphate + NAD(+) <=> (2R)-3-phospho-glyceroyl phosphate + NADH + H(+) [RHEA:10300]
  S-nitroso-L-cysteinyl-[GAPDH] + L-cysteinyl-[protein] => L-cysteinyl-[GAPDH] + S-nitroso-L-cysteinyl-[protein] [RHEA:66684]
  D-erythrose 4-phosphate + phosphate + NAD(+) = (2R,3R)-1,4-bisphosphoerythronate + NADH + H(+) [RHEA:86563]
  Regulation: Glyceraldehyde-3-phosphate dehydrogenase activity is inhibited by fumarate, via the formation of S-(2-succinyl)cysteine residues.
  Location: Cytoplasm, cytosol. Cytoplasm, cytoskeleton. Nucleus
Step 1 of 5: Glyceraldehyde-3-phosphate dehydrogenase, testis-specific, gene GAPDHS, UniProt P86211, EC 1.2.1.12
  D-glyceraldehyde 3-phosphate + phosphate + NAD(+) <=> (2R)-3-phospho-glyceroyl phosphate + NADH + H(+) [RHEA:10300]
  Location: Cytoplasm
  Evidence for the pathway: by similarity
Step 4 of 5: Alpha-enolase, gene ENO1, UniProt P86210, EC 4.2.1.11
  (2R)-2-phosphoglycerate <=> phosphoenolpyruvate + H2O [RHEA:10164]
  Cofactors: Mg(2+)
  Location: Cytoplasm. Cell membrane
  Function: Enolase that catalyzes the conversion of 2-phosphoglycerate to phosphoenolpyruvate in glycolysis and the reverse reaction in gluconeogenesis. Also involved in various processes such as growth control, hypoxia tolerance and allergic responses. May also function in the intravascular and pericellular fibrinolytic system due to its ability to serve as a receptor and activator of plasminogen on the cell surface of several cell-types such as leukocytes and neurons. Stimulates immunoglobulin production.
  Evidence for the pathway: by similarity
